EC 2.6.1.80: nicotianamine aminotransferase

Reaction catalysed:
- nicotianamine + 2-oxoglutarate = 3''-deamino-3''-oxonicotianamine + L-glutamate
Other names: NAAT; NAAT-I; NAAT-II; NAAT-III; nicotianamine transaminase
Comments:
- This enzyme is produced by grasses.
- They secrete both the nicotianamine and the transaminated product into the soil around them.
- Both compounds chelate Fe(2+) and Fe(3+); these chelators, called mugineic acid family phytosiderophores, are taken up by the grass, which is thereby supplied with iron.
Class: Transferases (EC 2.-.-.-) > Transferring nitrogenous groups (EC 2.6.-.-) > Transaminases (EC 2.6.1.-)
Rhea reactions: nicotianamine + 2-oxoglutarate = 3''-deamino-3''-oxonicotianamine + L-glutamate (RHEA:22104)
Cofactors recorded on its proteins: pyridoxal 5'-phosphate (3)

Swiss-Prot proteins (3 in 2 organisms):
- Hordeum vulgare (Barley): naat-A (Q9ST02), naat-B (Q9ST03)
- Oryza sativa subsp. japonica (Rice): NAAT1 (A0A0P0VI36)
